tetracenomycin F2 cyclase
Rhea reaction RHEA:38851

Enzyme classification: EC 4.2.1.154, tetracenomycin F2 cyclase
Equation: tetracenomycin F2 + H(+) = tetracenomycin F1 + H2O
Left side:
- tetracenomycin F2 [tetracenomycin F2(2−)]: CHEBI:77982; formula C20H14O8, charge -2; SMILES CC(=O)c1c(/C=C(/O)CC(=O)[O-])cc2c(c1O)C(=O)c1c(O)cc([O-])cc1C2
- H(+) [hydron]: CHEBI:15378; formula H, charge 1; SMILES [H+]
Right side:
- tetracenomycin F1 [tetracenomycin F1(1−)]: CHEBI:74931; formula C20H13O7, charge -1; SMILES Cc1c(C(=O)[O-])c(O)cc2cc3c(c(O)c12)C(=O)c1c(O)cc(O)cc1C3
- H2O [water]: CHEBI:15377; formula H2O, charge 0; SMILES O
Reaction SMILES (left to right): CC(=O)C1=C(/C=C(/O)CC(=O)[O-])C=C2CC3=CC([O-])=CC(O)=C3C(=O)C2=C1O.[H+]>>CC1=C(C(=O)[O-])C(O)=C/C2=C\C3=C(C(=O)C4=C(\C=C(O)\C=C/4O)C3)/C(O)=C\12.[H]O[H]
Status: approved, chemically balanced.
Cross-references: MetaCyc RXN-15056; KEGG R06699

Enzymes curated in Swiss-Prot (1 proteins, 1 organisms):
- Streptomyces glaucescens: tcmI, Tetracenomycin F2 cyclase (P39890; experimental; PMID:8218177)

Literature: PMID:15231835, PMID:8218177
